MNXR165787: glucuronosyl-galactosyl-proteoglycan 4-alpha-N-acetylglucosaminyltransferase

Reaction: 3-O-(beta-D-GlcA-(1->3)-beta-D-Gal-(1->3)-beta-D-Gal-(1->4)-beta-D-Xyl)-L-seryl-[protein] + UDP-N-acetyl-alpha-D-glucosamine = 3-O-(alpha-D-GlcNAc-(1->4)-beta-D-GlcA-(1->3)-beta-D-Gal-(1->3)-beta-D-Gal-(1->4)-beta-D-Xyl)-L-seryl-[protein] + UDP
Not balanced or not checked.
Compounds:
- 3-O-(beta-D-GlcA-(1->3)-beta-D-Gal-(1->3)-beta-D-Gal-(1->4)-beta-D-Xyl)-L-seryl-[protein] (MNXM1090481; rheaG:12573)
- UDP-N-acetyl-alpha-D-glucosamine (MNXM1104529; chebi:57705), C17H25N3O17P2, charge -2, SMILES CC(=O)N[C@H]1[C@@H](OP(=O)([O-])OP(=O)([O-])OC[C@H]2O[C@@H](N3C=CC(=O)NC3=O)[C@H](O)[C@@H]2O)O[C@H](CO)[C@@H](O)[C@@H]1O
- 3-O-(alpha-D-GlcNAc-(1->4)-beta-D-GlcA-(1->3)-beta-D-Gal-(1->3)-beta-D-Gal-(1->4)-beta-D-Xyl)-L-seryl-[protein] (MNXM1090482; rheaG:12574)
- UDP (MNXM1102128; chebi:58223), C9H11N2O12P2, charge -3, SMILES O=C1C=CN([C@@H]2O[C@H](COP(=O)([O-])OP(=O)([O-])[O-])[C@@H](O)[C@H]2O)C(=O)N1
EC numbers: 2.4.1.223 (glucuronosyl-galactosyl-proteoglycan 4-alpha-N-acetylglucosaminyltransferase)

The same reaction in each source database:
- Rhea 16221: 3-O-(beta-D-GlcA-(1->3)-beta-D-Gal-(1->3)-beta-D-Gal-(1->4)-beta-D-Xyl)-L-seryl-[protein] + UDP-N-acetyl-alpha-D-glucosamine = 3-O-(alpha-D-GlcNAc-(1->4)-beta-D-GlcA-(1->3)-beta-D-Gal-(1->3)-beta-D-Gal-(1->4)-beta-D-Xyl)-L-seryl-[protein] + UDP + H(+)
